Organism: Saccharomyces cerevisiae S288C
Source: Gene Ontology annotations (SGD)

Targets (2):
- GCN3 (S000001734), translation initiation factor eIF2B subunit alpha: target of enzyme regulator activity, direct assay, PMID 8887689
- GCD7 (S000004282), translation initiation factor eIF2B subunit beta: target of enzyme regulator activity, direct assay, PMID 8887689

Protein: GCD2
Regulator gene: S000003315, translation initiation factor eIF2B subunit delta
